Caption: Numbered components indicate eight individual elements including enzymes, tRNA, or precursor peptide (TruE variants) that are required for synthesis of mature natural products. The orthologous tRNA and amino acyl tRNA synthetase components required to introduce non-proteinogenic amino acids are shown in blue. Enzymes from the tru pathway are indicated in orange. The precursor peptide TruE is shown with a helical, 35-amino acid leader sequence indicated schematically. X indicates any amino acid.
Paper: Ribosomal Route to Small Molecule Diversity. Ma. Diarey B. Tianero, et al. J Am Chem Soc. ;134(1):418-425. PMC3268757, F1
Pathway figure: Ribosomal Route to Small Molecule Diversity
